Pathway: L-phenylalanine degradation
Organism: Rhodopseudomonas palustris (strain ATCC BAA-98 / CGA009)

Class: Amino-acid degradation

Sub-pathway: acetoacetate and fumarate from L-phenylalanine
Step 4 of 6: Homogentisate 1,2-dioxygenase, gene hmgA (RPA4672), UniProt Q6N0T9, EC 1.13.11.5
  homogentisate + O2 = 4-maleylacetoacetate + H(+) [RHEA:15449]
  Cofactors: Fe cation
  Evidence for the pathway: by sequence model
